3-keto-5-cis-tetradecenoyl-CoA (cpd35881) in ModelSEED biochemistry

formula C35H54N7O18P3S, charge -4, mass 985.829; SMILES CCCCCCCC/C=C\CC(=O)CC(=O)SCCNC(=O)CCNC(=O)[C@H](O)C(C)(C)COP(=O)([O-])OP(=O)([O-])OC[C@H]1O[C@@H](n2cnc3c(N)ncnc32)[C@H](O)[C@@H]1OP(=O)([O-])[O-]; InChIKey KADPWMJVUVWQNK-STFCKWFXSA-J

Synonyms: (5Z)-3-ketotetradecenoyl-CoA(4-); (5Z)-3-ketotetradecenoyl-coenzyme A(4-); (5Z)-3-oxotetradecenoyl-coenzyme A(4-); 3-oxo-(5Z)-tetradecenoyl-CoA; 3-oxo-(5Z-tetradecenoyl)-CoA; 3-oxo-14:1-delta5-CoA; 3-oxo-5-cis-tetradecenoyl-CoA

MetaCyc CPD-15244; ChEBI 87707

Formed in:
- Acetyl-CoA + (3Z)-Dodecenoyl-CoA <=> CoA + 3-keto-5-cis-tetradecenoyl-CoA (rxn44968)
- NAD + 3-hydroxy-5-cis-tetradecenoyl-CoA <=> NADH + H+ + 3-keto-5-cis-tetradecenoyl-CoA (rxn46723)